TONSL (tonsoku-like, DNA repair protein)
Signalling relations curated in SPIKE. Organism: Homo sapiens.

- Interacts with: ASF1B (Y2H) [PMID 17145710, 17353931]